Reaction: Coenzyme A + 2-Oxobutyrate + Oxidized ferredoxin <-> CO2 + Propanoyl-CoA + Reduced ferredoxin (SABIO-RK)